Crispld2 (MGI:MGI:1926142)
GO-CAM causal activity model. Organism: Mus musculus.

Annotated activities:
- Crispld2 has glycosaminoglycan binding [direct assay: PMID 18757743]
- Crispld2 has heparin binding [direct assay: PMID 18757743]
- Crispld2 acts causally upstream of or within extracellular matrix organization [direct assay: PMID 18757743]
Other statements:
- Crispld2 (located in extracellular matrix) [direct assay: PMID 18757743]